MNXR185806: reaction in the MetaNetX namespace

Reaction: an (11Z)-Delta(11)-fatty acyl-CoA + 2 FERRICYTOCHROME-B5 + 2 H2O = ACYL-COA + 2 FERROCYTOCHROME-B5 + O2
Not balanced or not checked.
Compounds:
- an (11Z)-Delta(11)-fatty acyl-CoA (MNXM146526; chebi:84947), C33H51N7O17P3S*, charge -4, SMILES [*]/C=C\CCCCCCCCCC(=O)SCCNC(=O)CCNC(=O)[C@H](O)C(C)(C)COP(=O)([O-])OP(=O)([O-])OC[C@H]1O[C@@H](N2C=NC3=C2N=CN=C3N)[C@H](O)[C@@H]1OP(=O)([O-])[O-]
- FERRICYTOCHROME-B5 (MNXM726595; seedM:cpd27029), C34H30FeN4O4*, charge -1, SMILES [*][Fe-]123N4C5=CC6=C(C=C)C(C)=C(C=C7C(C)=C(CCC(=O)[O-])C(=[N+]71)[CH+]C1=C(CCC(=O)[O-])C(C)=C(C=C4C(C=C)=C5C)N12)N63
- H2O (WATER; mnx:WATER), H2O, charge 0, SMILES [H]O[H]
- ACYL-COA (MNXM491059; seedM:cpd22234), C22H31N7O17P3S*, charge -4, SMILES [*]C(=O)SCCNC(=O)CCNC(=O)[C@H](O)C(C)(C)COP(=O)([O-])OP(=O)([O-])OC[C@H]1O[C@@H](N2C=NC3=C(N)N=CN=C32)[C@H](O)[C@@H]1OP(=O)([O-])[O-]
- FERROCYTOCHROME-B5 (MNXM726613; seedM:cpd27031), C34H30FeN4O4*, charge -2, SMILES [*][Fe-2]123N4C5=CC6=C(C=C)C(C)=C(C=C7C(C)=C(CCC(=O)[O-])C(=[N+]71)[CH+]C1=C(CCC(=O)[O-])C(C)=C(C=C4C(C=C)=C5C)N12)N63
- O2 (MNXM735438; chebi:15379), O2, charge 0, SMILES O=O

The same reaction in each source database:
- ModelSEED rxn44582: O2 + 2 H+ + ACYL-COA + 2 FERROCYTOCHROME-B5 = 2 H2O + 2 FERRICYTOCHROME-B5 + Cis-Delta-11-acyl-CoAs
